Organism: Homo sapiens

Regulation collected from pathway and interaction resources:
GSK3B (Glycogen synthase kinase-3 beta) activates [this gene product] [HPRD, NetworKIN, PhosphoSite, REACH, RLIMS-P, SIGNOR, iPTMnet, phosphoELM; PMID 17570479, 18598945, 21242966, 19489726, 21113395]
Phosphorylation at Ser12 by GSK3B [HPRD, KEA, PhosphoSite, REACH, RLIMS-P, SIGNOR, phosphoELM; PMID 17570479, 19489726, 21113395, 21242966]
Binding partners, no direction known: CUL1 [HINT, InnateDB, IntAct, SPIKE; PMID 16278047, 17353931, 23108047, 33961781, 17145710]; [this gene product] [HINT, Lit-BM-17; PMID 20181953, 21242966]; SKP1 [HINT, HPRD, HuRI, InnateDB, IntAct, Lit-BM-17, SPIKE; PMID 10531035, 16278047, 20181953, 21242966, 33961781, 32296183, 17353931, 24019069, 26087183, 27705803, 17145710]; TERF1 [HINT, HPRD, Lit-BM-17, SPIKE; PMID 16275645, 20159592, 20181953, 19487455, 24019069, 24389012, 17145710]

Intercellular roles and location: intracellular

Target: FBXO4
Identifier: Q9UKT5
Protein name: F-box only protein 4